Data on one enzyme class from the literature (BRENDA)
Reaction: the enzyme prefers substrates with an Arg residue at the P1 site

Zhan, D.; Han, W.; Feng, Y. Experimental and computational studies indicate the mutation of Glu12 to increase the thermostability of oligomeric protease from Pyrococcus horikoshii (2011), J. Mol. Model., 17, 1241-1249.
Organisms: Pyrococcus horikoshii, Pyrococcus horikoshii DSM 12428
Substrates and products: Ala-Ala-Phe-Arg-7-amido-4-methylcoumarin + H2O -> Ala-Ala-Phe-Arg + 7-amino-4-methylcoumarin (Glu12 plays an important role in substrate binding) [Pyrococcus horikoshii, Pyrococcus horikoshii DSM 12428]
Variants: E12T (the mutant enzyme is more stable than the wild-type enzyme) [Pyrococcus horikoshii]
pH optimum: 7.5 (assay at) [Pyrococcus horikoshii]
Temperature optimum: 85 °C (assay at) [Pyrococcus horikoshii]
Cloning: expression in Escherichia coli [Pyrococcus horikoshii]

Zhan, D.; Bai, A.; Yu, L.; Han, W.; Feng, Y. Characterization of the PH1704 protease from Pyrococcus horikoshii OT3 and the critical functions of Tyr120 (2014), PLoS One, 9, e103902.
Organisms: Pyrococcus horikoshii, Pyrococcus horikoshii DSM 12428, Pyrococcus horikoshii OT-3
Reaction and mechanism: the enzyme prefers substrates with an Arg residue at the P1 site (it also acts as arginyl aminopeptidase with higher efficiency) [Pyrococcus horikoshii]
Substrates and products: Ala-Ala-Leu-Arg-7-amido-4-methylcoumarin + H2O -> Ala-Ala-Leu-Arg + 7-amino-4-methylcoumarin [Pyrococcus horikoshii]; Ala-Ala-Phe-7-amido-4-methylcoumarin + H2O -> Ala-Ala-Phe + 7-amino-4-methylcoumarin [Pyrococcus horikoshii]; Ala-Ala-Phe-Arg-7-amido-4-methylcoumarin + H2O -> Ala-Ala-Phe-Arg + 7-amino-4-methylcoumarin (low activity) [Pyrococcus horikoshii]; Ala-Ala-Phe-Arg-7-amido-4-methylcoumarin + H2O -> Ala-Ala-Phe-Arg + 7-amino-4-methylcoumarin (the enzyme is also identified as an aminopeptidase. Activity with the endopeptidase substrate Ala-Ala-Phe-Arg-7-amido-4-methylcoumarin is 10% compared to the activity with the aminopeptidase substrate L-Arg-7-amido-4-methylcoumarin) [Pyrococcus horikoshii]; Ala-Arg-7-amido-4-methylcoumarin + H2O -> Ala-Arg + 7-amino-4-methylcoumarin [Pyrococcus horikoshii]; Ala-Phe-7-amido-4-methylcoumarin + H2O -> Ala-Phe + 7-amino-4-methylcoumarin [Pyrococcus horikoshii]; Gelatin + H2O -> ? [Pyrococcus horikoshii]; Leu-Arg-7-amido-4-methylcoumarin + H2O -> Leu-Arg + 7-amino-4-methylcoumarin [Pyrococcus horikoshii]; the enzyme has both aminopeptidase and endopeptidase activities, substrate specificity, overview. Ala-Phe-7-amido-4-methylcoumarin, and Ala-Ala-Phe-7-amido-4-methylcoumarin are poor substrates. Phe-7-amido-4-methylcoumarin, Ala-7-amido-4-methylcoumarin, Val-7-amido-4-methylcoumarin, Asp-7-amido-4-methylcoumarin, and Ser-7-amido-4-methylcoumarin are no substrates [Pyrococcus horikoshii]
Metals and ions: Ca2+ (5 mM, 29% inhibition of protease activity) [Pyrococcus horikoshii]; Co2+ (0.2 mM, 75% inhibition of protease activity) [Pyrococcus horikoshii]; Cu2+ (0.2 mM, 57% inhibition of protease activity) [Pyrococcus horikoshii]; Fe3+ (0.2 mM, 27% inhibition of protease activity) [Pyrococcus horikoshii]; K+ (5 mM, 19% inhibition of protease activity) [Pyrococcus horikoshii]; Mg2+ (5 mM, 10% inhibition of protease activity) [Pyrococcus horikoshii]; Mn2+ (5 mM, 81% inhibition of protease activity) [Pyrococcus horikoshii]; Na+ (5 mM, 28% inhibition of protease activity) [Pyrococcus horikoshii]; Ni2+ (0.2 mM, 84% inhibition of protease activity) [Pyrococcus horikoshii]; Zn2+ (0.2 mM, 63% inhibition of protease activity) [Pyrococcus horikoshii]
Inhibitors (-): Ca2+ (inhibits 29% at 5 mM, 19% at 1 mM) [Pyrococcus horikoshii]; Co2+ (inhibits 74% at 0.2 mM and precipitates the enzyme at 1 mM) [Pyrococcus horikoshii]; Cu2+ (inhibits 57% at 0.2 mM, 81% at 1 mM, and precipitates the enzyme at 5 mM) [Pyrococcus horikoshii]; Fe3+ (inhibits 28% at 0.2 mM, 68% at 1 mM, and precipitates the enzyme at 5 mM) [Pyrococcus horikoshii]; iodoacetamide (strong inhibition; strongly inhibits the peptidase activity, confirming that Cys100 is a nucleophilic residue) [Pyrococcus horikoshii]; K+ (inhibits 19% at 5 mM) [Pyrococcus horikoshii]; Mg2+ (inhibits 10% at 5 mM) [Pyrococcus horikoshii]; Mn2+ (inhibits 81% at 5 mM, 42% at 1 mM) [Pyrococcus horikoshii]; Na+ (inhibits 28% at 5 mM) [Pyrococcus horikoshii]; Ni2+ (inhibits 85% at 0.2 mM and precipitates the enzyme at 1 mM) [Pyrococcus horikoshii]; Zn2+ (inhibits 64% at 0.2 mM, 77% at 1 mM, and precipitates the enzyme at 5 mM) [Pyrococcus horikoshii]
KM: steady-state kinetics, recombinant wild-tyype and mutant enzymes, overview [Pyrococcus horikoshii]
Specific activity: 19.87 µmol/min/mg (purified recombinant wild-type enzyme, pH 7.5, 85°C) [Pyrococcus horikoshii]
Function: evolution (the enzyme is a member of DJ-1/ThiJ/PfpI superfamily that has diverse functional subclasses) [Pyrococcus horikoshii]; the enzyme has both aminopeptidase and endopeptidase activities, Cys100 is the catalytic nucleophilic residue, residue Tyr120 is important in substrate binding and is involved in enzyme activity to form a hydrogen bond with Cys100 and as an entrance gate of the substrate with Lys43, active site pocket structure, molecular docking study, overview. Cys100, His101, and Glu474 function as a catalytic triad. Active residues are Glu12, Glu15, Lys43, Gly70, Arg71, Cys100, His101, Tyr120, Val150, Arg471, Glu474, and Arg475 [Pyrococcus horikoshii]
Variants: Y120P (with Ala-Ala-Phe-Arg-7-amido-4-methylcoumarin as substrate, kcat and kcat/Km is 10- and 21fold higher than that of the wild-type enzyme) [Pyrococcus horikoshii]; Y120P (site-directed mutagenesis, the mutant shows highly increased activity compared to the wild-type enzyme) [Pyrococcus horikoshii]
Subunits: dodecamer [Pyrococcus horikoshii]; dodecamer (12 * 20000, about, recombinant enzyme, SDS-PAGE) [Pyrococcus horikoshii]
Molecular weight: 20000 Da (12 * 20000, about, recombinant enzyme, SDS-PAGE) [Pyrococcus horikoshii]; 240000 Da (non-denaturing PAGE) [Pyrococcus horikoshii]; 240000 Da (about, recombinant enzyme, native PAGE) [Pyrococcus horikoshii]
pH optimum: 7.5 (assay at) [Pyrococcus horikoshii]; 8.5 [Pyrococcus horikoshii]
pH range: 6.5-9 (pH 6.5: about 45% of maximal activity, pH 9.0: about 55% of maximal activity) [Pyrococcus horikoshii]
Temperature optimum: 80 °C [Pyrococcus horikoshii]; 85 °C (assay at) [Pyrococcus horikoshii]
Temperature range: 50-95 °C (50°C: about 60% of maximal activity, 95°C: about 60% of maximal activity) [Pyrococcus horikoshii]
Cloning: DNA and amino acid sequence determination and analysis, phylogenetic tree, recombinant expression of wild-type and mutant enzymes in Escherichia coli strain BL21(DE3) [Pyrococcus horikoshii]; expression in Escherichia coli [Pyrococcus horikoshii]
Purification: recombinant wild-type and mutant enzymes from Escherichia coli strain BL21(DE3) by 8fold heat treatment at 80°C for 15 min, and gel filtration. Affinity chromatography is not suitable for this enzyme because recombinant PH1704 can be precipitated in the present of nickel [Pyrococcus horikoshii]

Enzyme: EC 3.4.22.B78: endopepidase PH1704.
Class: Hydrolases > Acting on peptide bonds (peptidases) > Cysteine endopeptidases
Synonyms: PH1704, PH1704 protease, PhpI
Zhan 2011, Protein: PH1704 (O59413) [Pyrococcus horikoshii, Pyrococcus horikoshii DSM 12428]
Zhan 2011, Names used: PhpI (ambiguous) [Pyrococcus horikoshii]
Zhan 2014, Protein: PH1704 (O59413) [Pyrococcus horikoshii, Pyrococcus horikoshii DSM 12428, Pyrococcus horikoshii OT-3]
Zhan 2014, Names used: PH1704 [Pyrococcus horikoshii]; PH1704 protease [Pyrococcus horikoshii]; PH1704 protease (ambiguous, the recombinant protein is also identified as an aminopeptidase) [Pyrococcus horikoshii]